BioModels MODEL8102792069: Nelson2000_HIV-1_intracellular_delay

Publication: PMID 10701304

described in: A model of HIV-1 pathogenesis that includes an intracellular delay.
Nelson PW, Murray JD, Perelson AS; Math Biosci. 2000 Feb;163(2):201-15. PMID: 10701304 ; doi: 10.1016/S0025-5564(99)00055-3
Abstract:
Mathematical modeling combined with experimental measurements have yielded important insights into HIV-1 pathogenesis. For example, data from experiments in which HIV-infected patients are given potent antiretroviral drugs that perturb the infection process have been used to estimate kinetic parameters underlying HIV infection. Many of the models used to analyze data have assumed drug treatments to be completely efficacious and that upon infection a cell instantly begins producing virus. We consider a model that allows for less then perfect drug effects and which includes a delay in the initiation of virus production. We present detailed analysis of this delay differential equation model and compare the results to a model without delay. Our analysis shows that when drug efficacy is less than 100%, as may be the case in vivo, the predicted rate of decline in plasma virus concentration depends on three factors: the death rate of virus producing cells, the efficacy of therapy, and the length of the delay. Thus, previous estimates of infected cell loss rates can be improved upon by considering more realistic models of viral infection.
Author Keywords: HIV; Delay; Viral life cycle; T-cells
As the initial conditions for the intergrations where not known, approximate inital conditions for the steady state at k=3.47*10 -8
where chosen ( T * =1675 ). The model does not reprodue the results given in the article quantitatively, but the time courses are quite similar. For running the model, the initial conditions for t < 0 should be the same as the steady state ones.

Compartments: plasma (size 1)

Species
- T: initial 180000; fixed. uninfected T-cells
- T*: symbol T_i; initial 0. infected T-cells
- V_I: initial 134000. infectious virius (V I )
- V_NI: initial 0. non-infectious virus (V NI )

Reactions
1. T-cell infection: (nothing) => T*
   modifiers: T, V_I
   rate = k * delay(V_I, tau) * T * plasma * exp((-m) * tau)
2. release of infectious virions on lysis: (nothing) => V_I
   modifier: T* (raises the rate)
   rate = (1 - np) * N * delta * T_i * plasma
3. release of non infectious virions on lysis: (nothing) => V_NI
   modifier: T* (raises the rate)
   rate = np * N * delta * T_i * plasma
4. clearance of infectious virions: V_I => (nothing)
   rate = c * V_I * plasma
5. non-infect. virion clearance: V_NI => (nothing)
   rate = c * V_NI * plasma
6. infected Tcell lysis: T* => (nothing)
   rate = delta * T_i * plasma

Rules and equations
- HIV = (V_I + V_NI) * 1000

Parameters
tau = 1 day; k = 3.43e-08 ml per (item*day); delta = 0.5 per day; N = 480 virions per cell; c = 3 per day; m = 0 per day; np = 0.1